cellulose degradation I (cellulosome)

Organisms with evidence: not recorded in this copy
Source: MetaCyc
The source copy stores no step order; order and directions below are inferred from shared metabolites.

Identifier: PWY-6805
Pathway class: Cellulose Degradation; Glycan Degradation
Expected taxonomic range: Bacteria

Reactions in order:
1. cellulose => cellotetraose (RXN-14887)
   no enzyme is linked to this step in the database
2. cellotetraose + 3 H2O => 4 D-glucopyranose (RXN-14888)
   no enzyme is linked to this step in the database
